MNXR184736: reaction in the MetaNetX namespace

Reaction: pyruvate + dGTP = dGDP
Not balanced or not checked.
Compounds:
- pyruvate (MNXM23; chebi:15361), C3H3O3, charge -1, SMILES CC(=O)C(=O)[O-]
- dGTP (MNXM344; chebi:61429), C10H12N5O13P3, charge -4, SMILES NC1=NC2=C(N=CN2[C@H]2C[C@H](O)[C@@H](COP(=O)([O-])OP(=O)([O-])OP(=O)([O-])[O-])O2)C(=O)N1
- dGDP (MNXM436; chebi:58595), C10H12N5O10P2, charge -3, SMILES NC1=NC2=C(N=CN2[C@H]2C[C@H](O)[C@@H](COP(=O)([O-])OP(=O)([O-])[O-])O2)C(=O)N1

The same reaction in each source database:
- ModelSEED rxn42657: Pyruvate + dGTP = H+ + dGDP
